Regulated entity: DLX3
Type: protein
Organism: Homo sapiens
Identifier: O60479
Protein name: Homeobox protein DLX-3

Curated causal relations that act on it:
PRKCA (Protein kinase C alpha type) up-regulates the activity of DLX3 by phosphorylation at Thr134 (KKVRKPRtIYSSYQL).
  Evidence (PMID 11343707; in vitro): Dlx3 is primarily phosphorylated by PKC alpha. By deletion and mutational analysis, we show that the serine residue S(138), located in the homeodomain of Dlx3 protein, was specifically phosphorylated by PKC. The phosphorylation of purified Dlx3 proteins by PKC partially inhibited formation of complexes between Dlx3 protein and DNA. These results suggest that Dlx3 protein can be directly phosphorylated by PKC and this affects the DNA binding activity of Dlx3.

PRKCA (Protein kinase C alpha type) down-regulates the activity of DLX3 by phosphorylation at Ser138 (KPRTIYSsYQLAALQ).
  Evidence (PMID 11343707; in vitro): Dlx3 is primarily phosphorylated by PKC alpha. By deletion and mutational analysis, we show that the serine residue S(138), located in the homeodomain of Dlx3 protein, was specifically phosphorylated by PKC. The phosphorylation of purified Dlx3 proteins by PKC partially inhibited formation of complexes between Dlx3 protein and DNA. These results suggest that Dlx3 protein can be directly phosphorylated by PKC and this affects the DNA binding activity of Dlx3.

PRKCA (Protein kinase C alpha type) acts, with unknown effect, on DLX3 by phosphorylation at Ser138 (KPRTIYSsYQLAALQ).
  Evidence (PMID 11343707; Mus musculus): Dlx3 is primarily phosphorylated by PKCalpha. By deletion and mutational analysis, we show that the serine residue S138, located in the homeodomain of Dlx3 protein, was specifically phosphorylated by PKC. The phosphorylation of purified Dlx3 proteins by PKC partially inhibited formation of complexes between Dlx3 protein and DNA. These results suggest that Dlx3 protein can be directly phosphorylated by PKC and this affects the DNA binding activity of Dlx3.   Since DNA binding may reveal only a part of Dlx3 protein function, we cannot rule out the influence of phosphorylation on other biological functions. Thus, the characterization of the full biological function of PKC phosphorylation of Dlx3 protein will require further studies.